Organism: Homo sapiens
Source: DisGeNet, disease

Members (4):
1. CDKL5, EGR2, MECP2, PTPN1

Category: Rett Syndrome